Reaction: dTDP-4-oxo-2,6-dideoxy-L-mannose + NADPH + H+ <=> dTDP-L-olivose + NADP+
KEGG reaction R06434

Equation:
dTDP-4-oxo-2,6-dideoxy-L-mannose + NADPH + H+ <=> dTDP-L-olivose + NADP+

Compounds:
* NADPH (C00005, C21H30N7O17P3)
* NADP+ (C00006, C21H29N7O17P3)
* H+ (C00080, H)
* dTDP-L-olivose (C11920, C16H26N2O14P2)
* dTDP-4-oxo-2,6-dideoxy-L-mannose (C11927, C16H24N2O14P2)

Substrate-product pairs:
* NADPH / NADP+ (RC00001)
* dTDP-L-olivose / dTDP-4-oxo-2,6-dideoxy-L-mannose (RC00182)

Pathways:
* Polyketide sugar unit biosynthesis (map00523)
* Metabolic pathways (map01100)
* Biosynthesis of secondary metabolites (map01110)
* Biosynthesis of nucleotide sugars (map01250)

Modules:
* dTDP-L-olivose biosynthesis (M00801)

Orthologs:
* 4-ketoreductase (oleU, K13319)

Comment:
* 4-oxoreductase,AveB4 OleU
